MNXR148876: CMP-N-acetylneuraminate:D-galactosyl-N-acetyl-D-galactosaminyl-(N-acetylneuraminyl)-D-galactosyl-D-glucosylceramide N-acetylneuraminyltransferase

Reaction: CMP (MNXM1103302) + GD1a (MNXM1105969) = CMP-N-acetyl-beta-neuraminate (MNXM1103953) + GM1 (MNXM727104)
Not balanced or not checked.
EC numbers: 2.4.99.2 (Transferred entry: 2.4.3.2); 2.4.99.4 (Transferred entry: 2.4.3.4)

The same reaction in each source database:
- ModelSEED rxn06758 (CMP-N-acetylneuraminate:D-galactosyl-N-acetyl-D-galactosaminyl-(N-acetylneuraminyl)-D-galactosyl-D-glucosylceramide N-acetylneuraminyltransferase; CMP-N-acetylneuraminate:D-galactosyl-N-acetyl-D-galactosaminyl-(N-; N-acetylneuraminyltransferase; R04648; acetylneuraminyl)-D-galactosyl-D-glucosylceramide): CMP-N-acetylneuraminate + GM1 = CMP + H+ + GD1a
